# The Uncharacterized Archaeal/Bacterial 5 TMS (UAB5) Family (TC 9.B.333)

Transporter Classification Database family. Class 9: Incompletely Characterized Transport Systems; subclass 9.B: Putative transport proteins.

The Uncharacterized Archaeal/Bacterial 5 TMS (UAB5) Family

Members of this family are found in archaea and bacteria and can be associated with sensor histidine kinase and response regulator domains, and probably with other domains as well. Some members of the family have 5 C-terminal TMSs and an N-terminal hydrophilic domain that is likely to play a role in transcriptional regulation. In fact, the majority of characterized NCBI Blast hits seem to function in transcriptional control. 9.B.333.1.2 may be distantly related to 9.B.29.2.13 and 9.B.346.3.2, but homology has not been established. The first two of these proteins have 5 TMSs in a 1 + 2 + 2 TMS arrangement, but the last of these proteins is a 4 TMS protein.